A lipid-related gene of Mus musculus (LIPID MAPS Proteome Database).

EC Number: 2.7.1.127
Catalytic Activity: ATP + 1D-myo-inositol 1,4,5-trisphosphate = ADP + 1D-myo-inositol 1,3,4,5-tetrakisphosphate.
Enzyme Regulation: Activated by calcium/calmodulin. Inhibited by high concentrations of the substrate Ins(1,2,4)P3, and allosterically activated by the product Ins(1,3,4,5)P4 (By similarity). {ECO:0000250}.
Function: Can phosphorylate inositol 2,4,5-triphosphate to inositol 2,4,5,6-tetraphosphate. {ECO:0000250}.
Similarity: Belongs to the inositol phosphokinase (IPK) family. {ECO:0000305}.
Subcellular Location: Nucleus {ECO:0000250}. Cytoplasm {ECO:0000250}. Note=Shuttles actively between nucleus and cytoplasm with both nuclear import and nuclear export activity. {ECO:0000250}.
KEGG pathways: Calcium signaling pathway; Inositol phosphate metabolism
Reactome pathways: Synthesis of IP3 and IP4 in the cytosol
GO function: ATP binding (IEA); inositol-1,4,5-trisphosphate 3-kinase activity (IDA)
GO component: cytoplasm (IEA); nucleus (IEA)
Domains: Inositol polyphosphate kinase

Together, these records describe Itpkc, inositol 1,4,5-trisphosphate 3-kinase C (Mus musculus).